Cav‐1‐dependent cancer cell morphological and phenotype changes
Decoding the Role of Caveolin‐1 in Morphological Diversity and Self‐Renewal of Breast Cancer Cells. Shun Li, et al. Cell Prolif. 2026 May;59(5). PMC13114796, F7

Cav‐1‐dependent cancer cell morphological and phenotype changes. In the MDA‐MB‐231 triple‐negative breast cancer cell line, Cav‐1 can induce changes in cell morphology, leading to nuclear deformation, thereby impacting the cell's self‐renewal capability. During this process, Cav‐1 can influence the activity and distribution of three small GTPases through the FAK‐Rho signalling pathway. Cells lacking Cav‐1 exhibit decreased activity of small GTPases, resulting in reduced lamellipodia formation, reshaping of the cytoskeleton, loss of cell polarity, decreased focal adhesion assembly and alteration in cell morphology, which in turn affects nuclear shape and may influence gene expression, including that of self‐renewal‐related transcription factors

Possible Homo sapiens genes, matched automatically to the figure's text: ARC, FAS, RHOA, RAC1, CDC42, SOX2, NANOG, CAV1
